Propolis
Mus musculus, Comparative Toxicogenomics Database, MeSH D011429

Propolis results in increased activity of protein:
- Casp3, Casp8, Casp9 (PMID 26367700)

Propolis results in decreased activity of protein:
- Ache (PMID 18485465)

Effects on cell and tissue processes:
- Propolis results in increased apoptotic process, in B-Lymphocytes, Cell Line, Tumor (PMID 26367700)
- Propolis results in decreased cell population proliferation, in B-Lymphocytes, Cell Line, Tumor (PMID 26367700)
- Propolis affects negative regulation of stem cell differentiation, in Embryonic Stem Cells, Cell Line (PMID 22279137)
- Propolis affects regulation of mitochondrial membrane potential, in B-Lymphocytes, Cell Line, Tumor (PMID 26367700)
